ZNF577
Organism: Homo sapiens
Identifier: Q9BSK1
Protein name: Zinc finger protein 577

Regulation collected from pathway and interaction resources:
E2F4 (Transcription factor E2F4) regulates transcription of ZNF577 [HTRIdb; PMID 17531812]

Intercellular roles and location: intracellular